Caption: Schematic overview of YAP1/TAZ regulation and function in tumorigenesis.
Paper: Emerging role of Hippo signalling pathway in bladder cancer. Jianling Xia, et al. J Cell Mol Med. 2018 Jan;22(1):4-15. PMC5742740, F2
Pathway figure: Schematic overview of YAP1/TAZ regulation and function in tumorigenesis
